MNXR201457: reaction in the MetaNetX namespace

Reaction: 2 S-adenosyl-L-homocysteine + 2 H(+) + N,N-dimethylsphing-4-enine = 2 S-adenosyl-L-methionine + sphing-4-enine
Mass and charge balanced.
Compounds:
- S-adenosyl-L-homocysteine (MNXM1102167; chebi:57856), C14H20N6O5S, charge 0, SMILES NC1=NC=NC2=C1N=CN2[C@@H]1O[C@H](CSCC[C@H]([NH3+])C(=O)[O-])[C@@H](O)[C@H]1O
- H(+) (MNXM1; mnx:PROTON), H, charge 1, SMILES [H+]
- N,N-dimethylsphing-4-enine (MNXM63108; chebi:189587), C20H42NO2, charge 1, SMILES CCCCCCCCCCCCC/C=C/[C@@H](O)[C@H](CO)[NH+](C)C
- S-adenosyl-L-methionine (MNXM1363767; chebi:59789), C15H23N6O5S, charge 1, SMILES C[S+](CC[C@H]([NH3+])C(=O)[O-])C[C@H]1O[C@@H](N2C=NC3=C2N=CN=C3N)[C@H](O)[C@@H]1O
- sphing-4-enine (MNXM1364421; chebi:57756), C18H38NO2, charge 1, SMILES CCCCCCCCCCCCC/C=C/[C@@H](O)[C@@H]([NH3+])CO

The same reaction in each source database:
- Rhea 70475: sphing-4-enine + 2 S-adenosyl-L-methionine = N,N-dimethylsphing-4-enine + 2 S-adenosyl-L-homocysteine + 2 H(+)
